One subsystem of iAM_Pv461, a genome-scale metabolic model of Plasmodium vivax Sal-1: 10 reactions and 4 genes.
The model file names no subsystems; reactions are grouped by the subsystem or pathway that their identifiers have in BiGG, VMH, KEGG or MetaCyc, so a group may be only a fragment of its pathway.

- 2-Oxoglutarate + L-Tyrosine <=> 3-(4-Hydroxyphenyl)pyruvate + L-Glutamate in the cytosol. Tyrosine transaminase (EC 2.6.1.57, 2.6.1.5, 2.6.1.9, 2.6.1.1), encoded by PVX_003655. Rhea 15094, 15096; KEGG R00734; MetaNetX MNXR105000.
- 2-Oxoglutarate + L-Phenylalanine <=> L-Glutamate + Phenylpyruvate in the cytosol. Phenylalanine transaminase (EC 2.6.1.57, 2.6.1.5, 2.6.1.9, 2.6.1.1), encoded by PVX_003655. Rhea 25153, 25155; KEGG R00694; MetaNetX MNXR126234.
- D-Erythrose 4-phosphate + H2O + Phosphoenolpyruvate => 2-Dehydro-3-deoxy-D-arabino-heptonate 7-phosphate + Phosphate in the cytosol. 3-deoxy-D-arabino-heptulosonate 7-phosphate synthetase (EC 2.5.1.54), no gene assigned. Rhea 14718, 14719; KEGG R01826; MetaNetX MNXR97218.
- 2-Dehydro-3-deoxy-D-arabino-heptonate 7-phosphate => 3-Dehydroquinate + Phosphate in the cytosol. 3-dehydroquinate synthase (EC 4.2.3.4), no gene assigned. Rhea 21968, 21970; KEGG R03083; MetaNetX MNXR97447.
- 3-Dehydroquinate <=> 3-Dehydroshikimate + H2O in the cytosol. 3-dehydroquinate dehydratase, irreversible (EC 4.2.1.10), no gene assigned. Rhea 21099, 21097; KEGG R03084; MetaNetX MNXR97449.
- 3-Dehydroshikimate + H+ + NADPH <=> NADP+ + Shikimate in the cytosol. Shikimate dehydrogenase (EC 1.1.1.25, 1.1.1.282), no gene assigned. Rhea 17739, 17738; KEGG R02413; MetaNetX MNXR104378.
- ATP + Shikimate => ADP + H+ + Shikimate 5-phosphate in the cytosol. Shikimate kinase (EC 2.7.1.71), encoded by PVX_003750. Rhea 13121, 13122; KEGG R02412; MetaNetX MNXR104379.
- Phosphoenolpyruvate + Shikimate 5-phosphate <=> 5-O-(1-Carboxyvinyl)-3-phosphoshikimate + Phosphate in the cytosol. 3-phosphoshikimate 1-carboxyvinyltransferase (EC 2.5.1.19), encoded by PVX_003750. Rhea 21259, 21257; KEGG R03460; MetaNetX MNXR103226.
- 5-O-(1-Carboxyvinyl)-3-phosphoshikimate => Chorismate + Phosphate in the cytosol. Chorismate synthase (EC 4.2.3.5), encoded by PVX_114265. Rhea 21020, 21023; KEGG R01714; MetaNetX MNXR96709.
- Chorismate + L-Glutamine => Anthranilate + L-Glutamate + H+ + Pyruvate in the cytosol. Anthranilate synthase (EC 4.1.3.27), encoded by PVX_115140. Rhea 21734, 21733; KEGG R00986; MetaNetX MNXR95843.

Subsystem: Tyrosine, Tryptophan, and Phenylalanine Metabolism